Scheme of biosynthesis of bile acids and of traditional steroidogenesis
Synthesis of an Endogenous Steroidal Na Pump Inhibitor Marinobufagenin, Implicated in Human Cardiovascular Diseases, Is Initiated by CYP27A1 via Bile Acid Pathway. Olga V. Fedorova, et al. Circ Cardiovasc Genet. ;8(5):736-745. PMC4618091, F2

Scheme of biosynthesis of bile acids and of traditional steroidogenesis. Enzymes targeted by SiRNA method are marked.

Candidate Homo sapiens genes, from OCR of the figure and alias matching: CYP27A1, CYP11A1, CYP7A1, CYP17A1, CYP7B1, HSD3B7, CYP21A2, CYP11B2
